Organism: Homo sapiens

Complexes listed under this subunit:
HT_SC_Cluster353: [this subunit], FBXL14 [Compleat]
Ela1p/Elc1p complex: ELOA, [this subunit] [Compleat; PMID 10430890]
nucleotide-excision repair factor 4 complex: HLTF, [this subunit], FBXL14 [Compleat; PMID 15226437]

Subunit: ELOC